microRNA: hsa-miR-550a-3p
Species: Homo sapiens
Database: miRTarBase
Content: experimentally tested microRNA to target interactions; genes are those of the organism named

Repressed targets with strong evidence (2):
- MAPK1 (mitogen-activated protein kinase 1): Immunohistochemistry, In situ hybridization, Luciferase reporter assay, qRT-PCR, Western blot (site AGTACTTAATGTTTGTAAGACTTAC, AGTACTTAATGTTTCATTCTGTTAC); PMID 27462780
- MAPK3 (mitogen-activated protein kinase 3): Immunohistochemistry, In situ hybridization, Luciferase reporter assay, qRT-PCR, Western blot (site TAGCATCCCTGAGGAGCCAGGCCGGG, TAGCATCGGACTCGAGCCAGGCCGGG); PMID 27462780

Weak evidence from CLASH, PMID 23622248 (2):
TXLNG, DNAJA3

Weak evidence from HITS-CLIP, PMID 19536157 (7):
- URM1 (ubiquitin related modifier 1)
- EFHB (EF-hand domain family member B)
- TM4SF19 (transmembrane 4 L six family member 19)
- TUBD1 (tubulin delta 1)
- TRAF1 (TNF receptor associated factor 1)
- RBM8A (RNA binding motif protein 8A)
- ABCF2 (ATP binding cassette subfamily F member 2)

Weak evidence from HITS-CLIP, PMID 23313552 (1):
OR7D2

Weak evidence from HITS-CLIP, PMID 23706177 (1):
KCNE4

Weak evidence from HITS-CLIP, PMID 23824327 (10):
- ACTR1A (actin related protein 1A)
- EID2 (EP300 interacting inhibitor of differentiation 2)
- HPS4 (HPS4 biogenesis of lysosomal organelles complex 3 subunit 2)
- MTAP (methylthioadenosine phosphorylase)
- PXMP4 (peroxisomal membrane protein 4)
- SC5D (sterol-C5-desaturase)
- SLC11A2 (solute carrier family 11 member 2)
- SLC35F6 (solute carrier family 35 member F6)
- YY2 (YY2 transcription factor)
- ZNF621 (zinc finger protein 621)

Weak evidence from HITS-CLIP, PMID 27418678 (4):
ARSD MOG NAA20 PSMB9

Weak evidence from PAR-CLIP, PMID 20371350 (4):
- GTF2E1 (general transcription factor IIE subunit 1)
- MDM2 (MDM2 proto-oncogene)
- ZNF525 (zinc finger protein 525)
- ZNF703 (zinc finger protein 703)

Weak evidence from PAR-CLIP, PMID 21572407 (8):
- CMIP (c-Maf inducing protein)
- CNIH1 (cornichon family member 1)
- CXCL10 (C-X-C motif chemokine ligand 10)
- HSP90AA1 (heat shock protein 90 alpha family class A member 1)
- KDELR2 (KDEL endoplasmic reticulum protein retention receptor 2)
- POLR3K (RNA polymerase III subunit K)
- SYNCRIP (synaptotagmin binding cytoplasmic RNA interacting protein)
- YOD1 (YOD1 deubiquitinase)

Weak evidence from PAR-CLIP, PMID 22012620 (1):
- PKIA (cAMP-dependent protein kinase inhibitor alpha)

Weak evidence from PAR-CLIP, PMID 22100165 (1):
ZC3H12C

Weak evidence from PAR-CLIP, PMID 23446348 (2):
FEM1B, POLR2F

Weak evidence from PAR-CLIP, PMID 23592263 (3):
- TMEM50B (transmembrane protein 50B)
- YWHAE (tyrosine 3-monooxygenase/tryptophan 5-monooxygenase activation protein epsilon)
- C2orf72 (chromosome 2 open reading frame 72)

Weak evidence from PAR-CLIP, PMID 26701625 (1):
TPM3

Weak evidence from PAR-CLIP, PMID 27292025 (2):
- NUDT3 (nudix hydrolase 3)
- ZYG11B (zyg-11 family member B, cell cycle regulator)
